The three routes in phenylpropanoid metabolism (labelled 1, 2 and 3) proposed for the chlorogenic acid synthesis in plants
Isolation and functional characterization of a cDNA coding a hydroxycinnamoyltransferase involved in phenylpropanoid biosynthesis in Cynara cardunculus L. Cinzia Comino, et al. BMC Plant Biol. 2007;7:14-14. PMC1847684, Figure 8

The three routes in phenylpropanoid metabolism (labelled 1, 2 and 3) proposed for the chlorogenic acid synthesis in plants. Enzymes involved in the pathway are: PAL, phenylalanine ammonia lyase; C4H, cinnamate 4-hydroxylase; 4CL, 4-hydroxycinnamoyl CoA ligase; HCT, hydroxycinnamoyl CoA shikimate/quinate hydroxycinnamoyl transferase; C3H, p-coumarate 3'-hydroxylase; HQT, hydroxycinnamoyl CoA quinate hydroxycinnamoyl transferase; UGCT, UDP glucose: cinnamate glucosyl transferase; HCGQT, hydroxycinnamoyl D-glucose: quinate hydroxycinnamoyl transferase (adapted from [25]).
